2-(alpha-D-mannosyl)-D-glycerate biosynthesis in Pyrococcus abyssi (strain GE5 / Orsay)

Class: Carbohydrate biosynthesis

Sub-pathway: 2-(alpha-D-mannosyl)-D-glycerate from GDP-alpha-D-mannose (MPG route)
Step 1 of 2: Mannosyl-3-phosphoglycerate synthase, gene mngA (PYRAB12270), UniProt Q9UZC1, EC 2.4.1.217
  (2R)-3-phosphoglycerate + GDP-alpha-D-mannose = 2-O-(alpha-D-mannosyl)-3-phosphoglycerate + GDP + H(+) [RHEA:13537]
  Location: Cytoplasm
  Function: Transfers a mannosyl group from GDP-mannose to phosphoglycerate to form mannosyl-3-phosphoglycerate (MPG).
Step 2 of 2: Mannosyl-3-phosphoglycerate phosphatase, gene mngB (PYRAB12280), UniProt Q9UZC0, EC 3.1.3.70
  2-O-(alpha-D-mannosyl)-3-phosphoglycerate + H2O = (2R)-2-O-(alpha-D-mannosyl)-glycerate + phosphate [RHEA:19309]
  Cofactors: Mg(2+)
  Location: Cytoplasm
  Function: Hydrolyzes mannosyl-3-phosphoglycerate (MPG) to form the osmolyte mannosylglycerate (MG).
  Evidence for the pathway: by sequence model
